Organism: Homo sapiens
Source: CollecTRI2
Regulator class: DNA-binding transcription factor
Content: signed links from curated resources and from text mining of abstracts (ExTRI2); counts in brackets are statements of an increase or a decrease

Activated targets (12):
- CST6 (cystatin E/M): ExTRI2; PMID 8995380
- CDKN2A (cyclin dependent kinase inhibitor 2A): ExTRI2; PMID 16912158
- NCAM1 (neural cell adhesion molecule 1): ExTRI2; PMID 26694817
- SREBF1 (sterol regulatory element binding transcription factor 1): ExTRI2 (2 up, 0 down); PMID 19403048
- CHAT (choline O-acetyltransferase): ExTRI2; PMID 31664743
- VAV1 (vav guanine nucleotide exchange factor 1): ExTRI2; PMID 11750135
- UGT2B15 (UDP glucuronosyltransferase family 2 member B15): ExTRI2; PMID 34541032
- HSPA4 (heat shock protein family A (Hsp70) member 4): ExTRI2; PMID 34067147
- MAP3K7 (mitogen-activated protein kinase kinase kinase 7): ExTRI2; PMID 28912140
- UGT2B17 (UDP glucuronosyltransferase family 2 member B17): ExTRI2; PMID 34541032
- STK11 (serine/threonine kinase 11): ExTRI2; PMID 31664743
- RUNX2 (RUNX family transcription factor 2): ExTRI2; PMID 26441129

Repressed targets (17):
- AR (androgen receptor): ExTRI2 (0 up, 4 down); PMID 23893242, 24077602
- CDH1 (cadherin 1): ExTRI2; PMID 14500345
- CDKN1A (cyclin dependent kinase inhibitor 1A): ExTRI2; PMID 36577137
- CEBPD (CCAAT enhancer binding protein delta): ExTRI2; PMID 36577137
- DUSP6 (dual specificity phosphatase 6): ExTRI2 (0 up, 2 down); PMID 36462498
- ESR1 (estrogen receptor 1): ExTRI2 (0 up, 7 down); PMID 15066997, 10707955, 15798188, 10999774, 16945332, 16326836
- HOXC6 (homeobox C6): ExTRI2; PMID 21683083
- HSPB1 (heat shock protein family B (small) member 1): ExTRI2 (1 up, 2 down); PMID 34067147, 9328833, 10999774
- IL23A (interleukin 23 subunit alpha): ExTRI2; PMID 16912158
- KLK3 (kallikrein related peptidase 3): ExTRI2 (0 up, 2 down); PMID 34541032, 23893242
- NOTCH1 (notch receptor 1): ExTRI2; PMID 36577137
- S100A8 (S100 calcium binding protein A8): ExTRI2; PMID 36577137
- SLC7A1 (solute carrier family 7 member 1): ExTRI2; PMID 34129097
- SRPK1 (SRSF protein kinase 1): ExTRI2; PMID 19674106
- TBX2 (T-box transcription factor 2): ExTRI2 (0 up, 2 down); PMID 16912158
- TP53 (tumor protein p53): ExTRI2; PMID 21130767
- XIST (X inactive specific transcript): ExTRI2; PMID 35585273

Targets with no sign in the literature, given a positive sign by the database's default rules (16):
- SART3 (spliceosome associated factor 3, U4/U6 recycling protein): ExTRI2; PMID 9714707
- RAB14 (RAB14, member RAS oncogene family): ExTRI2; PMID 20071392
- EGFR (epidermal growth factor receptor): ExTRI2; PMID 9020117
- AICDA (activation induced cytidine deaminase): ExTRI2; PMID 14564357
- KDR (kinase insert domain receptor): ExTRI2; PMID 10037737
- ATXN1 (ataxin 1): ExTRI2; PMID 32580238
- ATP2A1 (ATPase sarcoplasmic/endoplasmic reticulum Ca2+ transporting 1): ExTRI2; PMID 9295312
- ASTN2 (astrotactin 2): ExTRI2; PMID 26694817
- XDH (xanthine dehydrogenase): ExTRI2; PMID 18772145
- FNTA (farnesyltransferase, CAAX box, subunit alpha): ExTRI2; PMID 33257571
- SAFB2 (scaffold attachment factor B2): ExTRI2; PMID 19137425
- IGLV2-8 (immunoglobulin lambda variable 2-8): ExTRI2; PMID 15044319
- SLC9A1 (solute carrier family 9 member A1): ExTRI2; PMID 9776729
- UGT1A1 (UDP glucuronosyltransferase family 1 member A1): ExTRI2; PMID 34541032
- ABCB1 (ATP binding cassette subfamily B member 1): ExTRI2; PMID 7961962
- TRDN (triadin): ExTRI2; PMID 11681715

Regulator: SAFB (scaffold attachment factor B)
